Type: metabolite

Targets:
Kir2.1 [Kcnj2] (channel blocker, antagonist; pKd 8.1; mouse; PMID 7748552)
Kir2.3 [KCNJ4] (channel blocker, antagonist; human; PMID 7969496)

Ligand: spermidine